MNXR177862: 3-oxo-C78-alpha-mycolate synthase

Reaction: a 3-oxo-C78-alpha-mycolate-[pks13] (MNXM10088) + CO2 (MNXM13) = 2-carboxyl-cerotoyl-pks13 (MNXM478731) + alpha-meroacyl-pks13-ks (MNXM491359)
Not balanced or not checked.
Compounds:
- a 3-oxo-C78-alpha-mycolate-[pks13] (MNXM10088; metacycM:3-oxo-C78-alpha-mycolate-pks13), C78H149O2*, charge 0, SMILES [*]C(=O)C(CCCCCCCCCCCCCCCCCCCCCCCCCC)C(=O)CCCCCCCCCCCCCCCC1CC1CCCCCCCCCCC1CC1CCCCCCCCCCCCCCCCCC
- CO2 (MNXM13; chebi:16526), CO2, charge 0, SMILES O=C=O
- 2-carboxyl-cerotoyl-pks13 (MNXM478731; seedM:cpd21913), C27H50O3*, charge -1, SMILES [*]C(=O)C(CCCCCCCCCCCCCCCCCCCCCCCC)C(=O)[O-]
- alpha-meroacyl-pks13-ks (MNXM491359; seedM:cpd28374)
EC numbers: 2.1.1.-

The same reaction in each source database:
- ModelSEED rxn26714 (3-oxo-C78-alpha-mycolate synthase; RXN1G-886.c): 2-carboxyl-cerotoyl-pks13 + alpha-meroacyl-pks13-ks = CO2 + 3-oxo-C78-alpha-mycolate-pks13
